# The Bacterial Microcompartment Shell/Pore-forming Protein 5 (Pfam00936) (BMC-SP5) Family (TC 1.S.5)

Transporter Classification Database family. Class 1: Channels/Pores; subclass 1.S: .

The Bacterial Microcompartment Shell/Pore-forming Protein5 (Pfam00936; BMC-SP5) Family The shell proteins are composed of at least two domain classes: those with the bacterial microcompartment (BMC; Pfam00936) domain, which oligomerize to form (pseudo)hexamers (this famiy), and those with the CcmL/EutN (Pfam03319) domain which form pentamers in carboxysomes. These two shell protein types are proposed to be the basis for the carboxysome's icosahedral geometry. The shell proteins are also thought to allow the flux of metabolites across the shell through the presence of the small pore formed by their hexameric/pentameric symmetry axes. Kenney et al. described bioinformatic and structural analyses that highlighted the important primary, tertiary, and quaternary structural features of these conserved shell subunits. In the future, further understanding of these molecular building blocks may provide the basis for enhancing CO2 fixation in other organisms or creating novel biological nanostructures (Kinney et al. 2011).